Candidate Homo sapiens genes, from OCR of the figure and alias matching: TBXAS1, PTGIS

Caption: Among downstream products of COX-2 pathway, PGI is generally considered to have cytoprotection effects, and the imbalance of PGI/TxA2 in favor of the latter is one of critical mechanisms underlying pathogenesis of cancer, inflammatory disease and vascular disorders. The role of PGES/PGE2 is to some extent controversial, as PGE2 has both pro-inflammatory and immunosuppression effects depending on cell context. TxA2 acts through binding with TxA2 receptor (TP), thereby exerting promoting effects for tumor growth, inflammation and angiogenesis. Licorice and its active components GL and GA are considered to hold anti-inflammatory and anti-cancer properties through targeting the COX-2/TxA2 pathway. For example, GA inhibits lung tumor growth through suppressing expression and activity of COX-2 and TxAS and the downstream ERK/CREB signaling (Ref.). Abbreviations: COX-2, cyclooxygenase-2; PGH2, prostaglandin H2; PGE2, prostaglandin E2; PGI, prostacyclin; TxA2, thromboxane A2; PGES, prostaglandin E synthase; PGIS, prostacyclin synthase; TxAS, thromboxane A2 synthase.
Paper: Can active components of licorice, glycyrrhizin and glycyrrhetinic acid, lick rheumatoid arthritis?. Qing-Chun Huang, et al. Oncotarget. 2016 Jan 12;7(2):1193-1202. PMC4811453, F2
Pathway figure: Can active components of licorice, glycyrrhizin and glycyrrhetinic acid, lick rheumatoid arthritis?
